MNXR122494: RXN-8809.c

Reaction: octanoyl-CoA + isopenicillin N + H2O = L-2-aminoadipate + Penicillin K + CoA
Mass and charge balanced.
Compounds:
- octanoyl-CoA (MNXM1093479; chebi:57386), C29H46N7O17P3S, charge -4, SMILES CCCCCCCC(=O)SCCNC(=O)CCNC(=O)[C@H](O)C(C)(C)COP(=O)([O-])OP(=O)([O-])OC[C@H]1O[C@@H](N2C=NC3=C2N=CN=C3N)[C@H](O)[C@@H]1OP(=O)([O-])[O-]
- isopenicillin N (MNXM1192; chebi:58399), C14H20N3O6S, charge -1, SMILES CC1(C)S[C@@H]2[C@H](NC(=O)CCC[C@H]([NH3+])C(=O)[O-])C(=O)N2[C@H]1C(=O)[O-]
- H2O (WATER; mnx:WATER), H2O, charge 0, SMILES [H]O[H]
- L-2-aminoadipate (MNXM1368894; chebi:58672), C6H10NO4, charge -1, SMILES [NH3+][C@@H](CCCC(=O)[O-])C(=O)[O-]
- Penicillin K (MNXM20337; chebi:81064), C16H26N2O4S, charge 0, SMILES CCCCCCCC(=O)N[C@@H]1C(=O)N2[C@@H]1SC(C)(C)[C@@H]2C(=O)O
- CoA (MNXM727276; chebi:57287), C21H32N7O16P3S, charge -4, SMILES CC(C)(COP(=O)([O-])OP(=O)([O-])OC[C@H]1O[C@@H](N2C=NC3=C2N=CN=C3N)[C@H](O)[C@@H]1OP(=O)([O-])[O-])[C@@H](O)C(=O)NCCC(=O)NCCS
EC numbers: 2.3.1.164 (isopenicillin-N N-acyltransferase)

The same reaction in each source database:
- MetaCyc RXN-8809: octanoyl-CoA + isopenicillin N + H2O => H+ + coenzyme A + penicillin K + L-2-aminoadipate
- ModelSEED rxn25166 (RXN-8809.c): H2O + Octanoyl-CoA + Isopenicillin N = CoA + H+ + L-2-Aminoadipate + Penicillin K
